Proposed mechanistic scheme of anticancer activity of peptide extracts from Lentinus squarrosulus in human lung cancer cells
Peptides extracted from edible mushroom: Lentinus squarrosulus induces apoptosis in human lung cancer cells. Arisara Prateep, et al. Pharm Biol. 2017;55(1):1792-1799. PMC6130440, Figure 7

Proposed mechanistic scheme of anticancer activity of peptide extracts from Lentinus squarrosulus in human lung cancer cells. The extracts mediated a mitochondrial or intrinsic apoptotic pathway through the reduction of Bcl-2 and increase of BAX. Meanwhile, the extracts also decrease c-FLIP, an inhibitor for death-receptor regulating apoptosis.

Possible Homo sapiens genes, matched automatically to the figure's text: PARP14, APAF1, BAX, PARP4, PARP15, TIPARP, PARP16, PARP6, PARP11, PARP2, PARP3, PARP1, TNKS, TNFRSF10D, FAS, TNFRSF1A, TNFRSF1B, TNFRSF10B, FADD, PARP9, PARP10, TNFRSF10A, TNKS2, PARP12, TNFRSF10C, PARP8
